Relations of Homo sapiens RPS6KB2 in INOH, through Pathway Commons
These relations were computed from reaction records, so a cited paper may support only one of the underlying steps. Where INOH names a whole class, such as kinases, every member is listed, tested or not.

RPS6KB2 changes the state of AKT1 [PMID 13678960, 15996891, 16303314]; AKT2 [PMID 13678960, 15996891, 16303314]; AKT3 [PMID 13678960, 15996891, 16303314].
RPS6KB2 controls phosphorylation of AKT1 [PMID 15996891, 16303314]; AKT2 [PMID 15996891, 16303314]; AKT3 [PMID 15996891, 16303314].